L-asparagine biosynthesis in Yersinia pestis (strain Pestoides F)

Class: Amino-acid biosynthesis

Sub-pathway: L-asparagine from L-aspartate (ammonia route)
Step 1 of 1: Aspartate--ammonia ligase, gene asnA (YPDSF_3902), UniProt A4TSI1, EC 6.3.1.1
  L-aspartate + NH4(+) + ATP = L-asparagine + AMP + diphosphate + H(+) [RHEA:11372]
  Location: Cytoplasm
  Evidence for the pathway: by sequence model
